CDP-diacylglycerol--glycerol-3-phosphate 3-phosphatidyltransferase, mitochondrial (gene PGS1, UniProt Q2KJ28, BMDBP00078) (part 1 of 16)

Organism: Bos taurus
Type: enzyme
EC: 2.7.8.5
General function: Lipid transport and metabolism
Specific function: Functions in the biosynthesis of the anionic phospholipids phosphatidylglycerol and cardiolipin.

Reactions
CDP-DG(16:0/18:1(11Z)) + Glycerol 3-phosphate => PGP(16:0/18:1(11Z)) + Cytidine monophosphate
CDP-DG(18:1(9Z)/18:1(9Z)) + Glycerol 3-phosphate => PGP(18:1(9Z)/18:1(9Z)) + Cytidine monophosphate
CDP-DG(18:2(9Z,12Z)/18:2(9Z,12Z)) + Glycerol 3-phosphate => PGP(18:2(9Z,12Z)/18:2(9Z,12Z)) + Cytidine monophosphate
Glycerol 3-phosphate + a CDP-diacylglycerol => an L-1-phosphatidylglycerol-phosphate + Cytidine monophosphate

Associated metabolites
Glycerol 3-phosphate; CDP; CDP-DG(16:0/16:0); CDP-DG(16:0/18:0); CDP-DG(16:0/18:1(11Z)); CDP-DG(16:0/18:1(9Z)); CDP-DG(16:0/18:2(9Z,12Z)); CDP-DG(16:0/20:4(5Z,8Z,11Z,14Z)); CDP-DG(16:0/20:4(8Z,11Z,14Z,17Z)); CDP-DG(16:0/22:3(10Z,13Z,16Z)); CDP-DG(16:0/22:6(4Z,7Z,10Z,13Z,16Z,19Z)); CDP-DG(18:0/16:0); CDP-DG(18:0/18:0); CDP-DG(18:0/18:1(11Z)); CDP-DG(18:0/18:1(9Z)); CDP-DG(18:0/18:2(9Z,12Z)); CDP-DG(18:0/20:4(5Z,8Z,11Z,14Z)); CDP-DG(18:0/20:4(8Z,11Z,14Z,17Z)); CDP-DG(18:0/22:3(10Z,13Z,16Z)); CDP-DG(18:0/22:6(4Z,7Z,10Z,13Z,16Z,19Z)); CDP-DG(18:1(11Z)/16:0); CDP-DG(18:1(11Z)/18:0); CDP-DG(18:1(11Z)/18:1(11Z)); CDP-DG(18:1(11Z)/18:1(9Z)); CDP-DG(18:1(11Z)/18:2(9Z,12Z)); CDP-DG(18:1(11Z)/20:4(5Z,8Z,11Z,14Z)); CDP-DG(18:1(11Z)/20:4(8Z,11Z,14Z,17Z)); CDP-DG(18:1(11Z)/22:3(10Z,13Z,16Z)); CDP-DG(18:1(11Z)/22:6(4Z,7Z,10Z,13Z,16Z,19Z)); CDP-DG(18:1(9Z)/16:0); CDP-DG(18:1(9Z)/18:0); CDP-DG(18:1(9Z)/18:1(11Z)); CDP-DG(18:1(9Z)/18:2(9Z,12Z)); CDP-DG(18:1(9Z)/20:4(5Z,8Z,11Z,14Z)); CDP-DG(18:1(9Z)/20:4(8Z,11Z,14Z,17Z)); CDP-DG(18:1(9Z)/22:3(10Z,13Z,16Z)); CDP-DG(18:1(9Z)/22:6(4Z,7Z,10Z,13Z,16Z,19Z))

Pathways
Cardiolipin Biosynthesis (SMP0072032); Cardiolipin Biosynthesis CL(16:0/16:0/16:0/16:0) (SMP0077151); Cardiolipin Biosynthesis CL(16:0/16:0/16:0/16:1(9Z)) (SMP0077152); Cardiolipin Biosynthesis CL(16:0/16:0/16:0/18:0) (SMP0077153); Cardiolipin Biosynthesis CL(16:0/16:0/16:0/18:1(11Z)) (SMP0077154); Cardiolipin Biosynthesis CL(16:0/16:0/16:0/18:1(9Z)) (SMP0077155); Cardiolipin Biosynthesis CL(16:0/16:0/16:0/18:2(9Z,12Z)) (SMP0077156); Cardiolipin Biosynthesis CL(16:0/16:0/16:0/20:4(5Z,8Z,11Z,14Z)) (SMP0077157); Cardiolipin Biosynthesis CL(16:0/16:0/16:0/22:5(4Z,7Z,10Z,13Z,16Z)) (SMP0077158); Cardiolipin Biosynthesis CL(16:0/16:0/16:0/22:5(7Z,10Z,13Z,16Z,19Z)) (SMP0077159); Cardiolipin Biosynthesis CL(16:0/16:0/16:0/22:6(4Z,7Z,10Z,13Z,16Z,19Z)) (SMP0077160); Cardiolipin Biosynthesis CL(16:0/16:0/16:1(9Z)/16:0) (SMP0077161); Cardiolipin Biosynthesis CL(16:0/16:0/16:1(9Z)/16:1(9Z)) (SMP0077162); Cardiolipin Biosynthesis CL(16:0/16:0/16:1(9Z)/18:0) (SMP0077163); Cardiolipin Biosynthesis CL(16:0/16:0/16:1(9Z)/18:1(11Z)) (SMP0077164); Cardiolipin Biosynthesis CL(16:0/16:0/16:1(9Z)/18:1(9Z)) (SMP0077165); Cardiolipin Biosynthesis CL(16:0/16:0/16:1(9Z)/18:2(9Z,12Z)) (SMP0077166); Cardiolipin Biosynthesis CL(16:0/16:0/16:1(9Z)/20:4(5Z,8Z,11Z,14Z)) (SMP0077167); Cardiolipin Biosynthesis CL(16:0/16:0/16:1(9Z)/22:5(4Z,7Z,10Z,13Z,16Z)) (SMP0077168); Cardiolipin Biosynthesis CL(16:0/16:0/16:1(9Z)/22:5(7Z,10Z,13Z,16Z,19Z)) (SMP0077169); Cardiolipin Biosynthesis CL(16:0/16:0/16:1(9Z)/22:6(4Z,7Z,10Z,13Z,16Z,19Z)) (SMP0077170); Cardiolipin Biosynthesis CL(16:0/16:0/18:0/16:0) (SMP0077171); Cardiolipin Biosynthesis CL(16:0/16:0/18:0/16:1(9Z)) (SMP0077172); Cardiolipin Biosynthesis CL(16:0/16:0/18:0/18:0) (SMP0077173); Cardiolipin Biosynthesis CL(16:0/16:0/18:0/18:1(11Z)) (SMP0077174); Cardiolipin Biosynthesis CL(16:0/16:0/18:0/18:1(9Z)) (SMP0077175); Cardiolipin Biosynthesis CL(16:0/16:0/18:0/18:2(9Z,12Z)) (SMP0077176); Cardiolipin Biosynthesis CL(16:0/16:0/18:0/20:4(5Z,8Z,11Z,14Z)) (SMP0077177); Cardiolipin Biosynthesis CL(16:0/16:0/18:0/22:5(4Z,7Z,10Z,13Z,16Z)) (SMP0077178); Cardiolipin Biosynthesis CL(16:0/16:0/18:0/22:5(7Z,10Z,13Z,16Z,19Z)) (SMP0077179); Cardiolipin Biosynthesis CL(16:0/16:0/18:0/22:6(4Z,7Z,10Z,13Z,16Z,19Z)) (SMP0077180); Cardiolipin Biosynthesis CL(16:0/16:0/18:1(11Z)/16:0) (SMP0077181); Cardiolipin Biosynthesis CL(16:0/16:0/18:1(11Z)/16:1(9Z)) (SMP0077182); Cardiolipin Biosynthesis CL(16:0/16:0/18:1(11Z)/18:0) (SMP0077184); Cardiolipin Biosynthesis CL(16:0/16:0/18:1(11Z)/18:1(11Z)) (SMP0077185); Cardiolipin Biosynthesis CL(16:0/16:0/18:1(11Z)/18:1(9Z)) (SMP0077186); Cardiolipin Biosynthesis CL(16:0/16:0/18:1(11Z)/18:2(9Z,12Z)) (SMP0077187); Cardiolipin Biosynthesis CL(16:0/16:0/18:1(11Z)/20:4(5Z,8Z,11Z,14Z)) (SMP0077188); Cardiolipin Biosynthesis CL(16:0/16:0/18:1(11Z)/22:5(4Z,7Z,10Z,13Z,16Z)) (SMP0077189); Cardiolipin Biosynthesis CL(16:0/16:0/18:1(11Z)/22:5(7Z,10Z,13Z,16Z,19Z)) (SMP0077190); Cardiolipin Biosynthesis CL(16:0/16:0/18:1(11Z)/22:6(4Z,7Z,10Z,13Z,16Z,19Z)) (SMP0077191); Cardiolipin Biosynthesis CL(16:0/16:0/18:1(9Z)/16:0) (SMP0077192); Cardiolipin Biosynthesis CL(16:0/16:0/18:1(9Z)/16:1(9Z)) (SMP0077193); Cardiolipin Biosynthesis CL(16:0/16:0/18:1(9Z)/18:0) (SMP0077194); Cardiolipin Biosynthesis CL(16:0/16:0/18:1(9Z)/18:1(11Z)) (SMP0077195); Cardiolipin Biosynthesis CL(16:0/16:0/18:1(9Z)/18:1(9Z)) (SMP0077196); Cardiolipin Biosynthesis CL(16:0/16:0/18:1(9Z)/18:2(9Z,12Z)) (SMP0077197); Cardiolipin Biosynthesis CL(16:0/16:0/18:1(9Z)/20:4(5Z,8Z,11Z,14Z)) (SMP0077198); Cardiolipin Biosynthesis CL(16:0/16:0/18:1(9Z)/22:5(4Z,7Z,10Z,13Z,16Z)) (SMP0077199); Cardiolipin Biosynthesis CL(16:0/16:0/18:1(9Z)/22:5(7Z,10Z,13Z,16Z,19Z)) (SMP0077200); Cardiolipin Biosynthesis CL(16:0/16:0/18:1(9Z)/22:6(4Z,7Z,10Z,13Z,16Z,19Z)) (SMP0077201); Cardiolipin Biosynthesis CL(16:0/16:0/18:2(9Z,12Z)/16:0) (SMP0077202); Cardiolipin Biosynthesis CL(16:0/16:0/18:2(9Z,12Z)/16:1(9Z)) (SMP0077203); Cardiolipin Biosynthesis CL(16:0/16:0/18:2(9Z,12Z)/18:0) (SMP0077204); Cardiolipin Biosynthesis CL(16:0/16:0/18:2(9Z,12Z)/18:1(11Z)) (SMP0077205); Cardiolipin Biosynthesis CL(16:0/16:0/18:2(9Z,12Z)/18:1(9Z)) (SMP0077206); Cardiolipin Biosynthesis CL(16:0/16:0/18:2(9Z,12Z)/18:2(9Z,12Z)) (SMP0077207); Cardiolipin Biosynthesis CL(16:0/16:0/18:2(9Z,12Z)/20:4(5Z,8Z,11Z,14Z)) (SMP0077208); Cardiolipin Biosynthesis CL(16:0/16:0/18:2(9Z,12Z)/22:5(4Z,7Z,10Z,13Z,16Z)) (SMP0077209); Cardiolipin Biosynthesis CL(16:0/16:0/18:2(9Z,12Z)/22:5(7Z,10Z,13Z,16Z,19Z)) (SMP0077210); Cardiolipin Biosynthesis CL(16:0/16:0/18:2(9Z,12Z)/22:6(4Z,7Z,10Z,13Z,16Z,19Z)) (SMP0077211); Cardiolipin Biosynthesis CL(16:0/16:0/20:4(5Z,8Z,11Z,14Z)/16:0) (SMP0077212); Cardiolipin Biosynthesis CL(16:0/16:0/20:4(5Z,8Z,11Z,14Z)/16:1(9Z)) (SMP0077213); Cardiolipin Biosynthesis CL(16:0/16:0/20:4(5Z,8Z,11Z,14Z)/18:0) (SMP0077214); Cardiolipin Biosynthesis CL(16:0/16:0/20:4(5Z,8Z,11Z,14Z)/18:1(11Z)) (SMP0077215); Cardiolipin Biosynthesis CL(16:0/16:0/20:4(5Z,8Z,11Z,14Z)/18:1(9Z)) (SMP0077216); Cardiolipin Biosynthesis CL(16:0/16:0/20:4(5Z,8Z,11Z,14Z)/18:2(9Z,12Z)) (SMP0077217); Cardiolipin Biosynthesis CL(16:0/16:0/20:4(5Z,8Z,11Z,14Z)/20:4(5Z,8Z,11Z,14Z)) (SMP0077218); Cardiolipin Biosynthesis CL(16:0/16:0/20:4(5Z,8Z,11Z,14Z)/22:5(4Z,7Z,10Z,13Z,16Z)) (SMP0077219); Cardiolipin Biosynthesis CL(16:0/16:0/20:4(5Z,8Z,11Z,14Z)/22:5(7Z,10Z,13Z,16Z,19Z)) (SMP0077220); Cardiolipin Biosynthesis CL(16:0/16:0/20:4(5Z,8Z,11Z,14Z)/22:6(4Z,7Z,10Z,13Z,16Z,19Z)) (SMP0077221); Cardiolipin Biosynthesis CL(16:0/16:0/22:5(4Z,7Z,10Z,13Z,16Z)/16:0) (SMP0077222); Cardiolipin Biosynthesis CL(16:0/16:0/22:5(4Z,7Z,10Z,13Z,16Z)/16:1(9Z)) (SMP0077223); Cardiolipin Biosynthesis CL(16:0/16:0/22:5(4Z,7Z,10Z,13Z,16Z)/18:0) (SMP0077224); Cardiolipin Biosynthesis CL(16:0/16:0/22:5(4Z,7Z,10Z,13Z,16Z)/18:1(11Z)) (SMP0077225); Cardiolipin Biosynthesis CL(16:0/16:0/22:5(4Z,7Z,10Z,13Z,16Z)/18:1(9Z)) (SMP0077226); Cardiolipin Biosynthesis CL(16:0/16:0/22:5(4Z,7Z,10Z,13Z,16Z)/18:2(9Z,12Z)) (SMP0077227); Cardiolipin Biosynthesis CL(16:0/16:0/22:5(4Z,7Z,10Z,13Z,16Z)/20:4(5Z,8Z,11Z,14Z)) (SMP0077228); Cardiolipin Biosynthesis CL(16:0/16:0/22:5(4Z,7Z,10Z,13Z,16Z)/22:5(4Z,7Z,10Z,13Z,16Z)) (SMP0077229); Cardiolipin Biosynthesis CL(16:0/16:0/22:5(4Z,7Z,10Z,13Z,16Z)/22:5(7Z,10Z,13Z,16Z,19Z)) (SMP0077230); Cardiolipin Biosynthesis CL(16:0/16:0/22:5(4Z,7Z,10Z,13Z,16Z)/22:6(4Z,7Z,10Z,13Z,16Z,19Z)) (SMP0077231); Cardiolipin Biosynthesis CL(16:0/16:0/22:5(7Z,10Z,13Z,16Z,19Z)/16:0) (SMP0077232); Cardiolipin Biosynthesis CL(16:0/16:0/22:5(7Z,10Z,13Z,16Z,19Z)/16:1(9Z)) (SMP0077233); Cardiolipin Biosynthesis CL(16:0/16:0/22:5(7Z,10Z,13Z,16Z,19Z)/18:0) (SMP0077234); Cardiolipin Biosynthesis CL(16:0/16:0/22:5(7Z,10Z,13Z,16Z,19Z)/18:1(11Z)) (SMP0077235); Cardiolipin Biosynthesis CL(16:0/16:0/22:5(7Z,10Z,13Z,16Z,19Z)/18:1(9Z)) (SMP0077236); Cardiolipin Biosynthesis CL(16:0/16:0/22:5(7Z,10Z,13Z,16Z,19Z)/18:2(9Z,12Z)) (SMP0077237); Cardiolipin Biosynthesis CL(16:0/16:0/22:5(7Z,10Z,13Z,16Z,19Z)/20:4(5Z,8Z,11Z,14Z)) (SMP0077238); Cardiolipin Biosynthesis CL(16:0/16:0/22:5(7Z,10Z,13Z,16Z,19Z)/22:5(4Z,7Z,10Z,13Z,16Z)) (SMP0077239); Cardiolipin Biosynthesis CL(16:0/16:0/22:5(7Z,10Z,13Z,16Z,19Z)/22:5(7Z,10Z,13Z,16Z,19Z)) (SMP0077240); Cardiolipin Biosynthesis CL(16:0/16:0/22:5(7Z,10Z,13Z,16Z,19Z)/22:6(4Z,7Z,10Z,13Z,16Z,19Z)) (SMP0077241); Cardiolipin Biosynthesis CL(16:0/16:0/22:6(4Z,7Z,10Z,13Z,16Z,19Z)/16:0) (SMP0077242); Cardiolipin Biosynthesis CL(16:0/16:0/22:6(4Z,7Z,10Z,13Z,16Z,19Z)/16:1(9Z)) (SMP0077243); Cardiolipin Biosynthesis CL(16:0/16:0/22:6(4Z,7Z,10Z,13Z,16Z,19Z)/18:0) (SMP0077244); Cardiolipin Biosynthesis CL(16:0/16:0/22:6(4Z,7Z,10Z,13Z,16Z,19Z)/18:1(11Z)) (SMP0077245); Cardiolipin Biosynthesis CL(16:0/16:0/22:6(4Z,7Z,10Z,13Z,16Z,19Z)/18:1(9Z)) (SMP0077246); Cardiolipin Biosynthesis CL(16:0/16:0/22:6(4Z,7Z,10Z,13Z,16Z,19Z)/18:2(9Z,12Z)) (SMP0077247); Cardiolipin Biosynthesis CL(16:0/16:0/22:6(4Z,7Z,10Z,13Z,16Z,19Z)/20:4(5Z,8Z,11Z,14Z)) (SMP0077248); Cardiolipin Biosynthesis CL(16:0/16:0/22:6(4Z,7Z,10Z,13Z,16Z,19Z)/22:5(4Z,7Z,10Z,13Z,16Z)) (SMP0077249); Cardiolipin Biosynthesis CL(16:0/16:0/22:6(4Z,7Z,10Z,13Z,16Z,19Z)/22:5(7Z,10Z,13Z,16Z,19Z)) (SMP0077250); Cardiolipin Biosynthesis CL(16:0/16:0/22:6(4Z,7Z,10Z,13Z,16Z,19Z)/22:6(4Z,7Z,10Z,13Z,16Z,19Z)) (SMP0077251); Cardiolipin Biosynthesis CL(16:0/16:1(9Z)/16:0/16:1(9Z)) (SMP0077252); Cardiolipin Biosynthesis CL(16:0/16:1(9Z)/16:0/18:1(11Z)) (SMP0077253); Cardiolipin Biosynthesis CL(16:0/16:1(9Z)/16:0/18:1(9Z)) (SMP0077254); Cardiolipin Biosynthesis CL(16:0/16:1(9Z)/16:0/18:2(9Z,12Z)) (SMP0077255); Cardiolipin Biosynthesis CL(16:0/16:1(9Z)/16:0/20:4(5Z,8Z,11Z,14Z)) (SMP0077256); Cardiolipin Biosynthesis CL(16:0/16:1(9Z)/16:0/22:5(4Z,7Z,10Z,13Z,16Z)) (SMP0077257); Cardiolipin Biosynthesis CL(16:0/16:1(9Z)/16:0/22:5(7Z,10Z,13Z,16Z,19Z)) (SMP0077258); Cardiolipin Biosynthesis CL(16:0/16:1(9Z)/16:0/22:6(4Z,7Z,10Z,13Z,16Z,19Z)) (SMP0077259); Cardiolipin Biosynthesis CL(16:0/16:1(9Z)/16:1(9Z)/16:0) (SMP0077260); Cardiolipin Biosynthesis CL(16:0/16:1(9Z)/16:1(9Z)/16:1(9Z)) (SMP0077261); Cardiolipin Biosynthesis CL(16:0/16:1(9Z)/16:1(9Z)/18:0) (SMP0077262); Cardiolipin Biosynthesis CL(16:0/16:1(9Z)/16:1(9Z)/18:1(11Z)) (SMP0077263); Cardiolipin Biosynthesis CL(16:0/16:1(9Z)/16:1(9Z)/18:1(9Z)) (SMP0077264); Cardiolipin Biosynthesis CL(16:0/16:1(9Z)/16:1(9Z)/18:2(9Z,12Z)) (SMP0077265); Cardiolipin Biosynthesis CL(16:0/16:1(9Z)/16:1(9Z)/20:4(5Z,8Z,11Z,14Z)) (SMP0077266); Cardiolipin Biosynthesis CL(16:0/16:1(9Z)/16:1(9Z)/22:5(4Z,7Z,10Z,13Z,16Z)) (SMP0077267); Cardiolipin Biosynthesis CL(16:0/16:1(9Z)/16:1(9Z)/22:5(7Z,10Z,13Z,16Z,19Z)) (SMP0077268); Cardiolipin Biosynthesis CL(16:0/16:1(9Z)/16:1(9Z)/22:6(4Z,7Z,10Z,13Z,16Z,19Z)) (SMP0077269); Cardiolipin Biosynthesis CL(16:0/16:1(9Z)/18:0/16:0) (SMP0077270); Cardiolipin Biosynthesis CL(16:0/16:1(9Z)/18:0/16:1(9Z)) (SMP0077271); Cardiolipin Biosynthesis CL(16:0/16:1(9Z)/18:0/18:0) (SMP0077272); Cardiolipin Biosynthesis CL(16:0/16:1(9Z)/18:1(11Z)/16:0) (SMP0077273); Cardiolipin Biosynthesis CL(16:0/16:1(9Z)/18:1(11Z)/16:1(9Z)) (SMP0077274); Cardiolipin Biosynthesis CL(16:0/16:1(9Z)/18:1(11Z)/18:1(11Z)) (SMP0077275); Cardiolipin Biosynthesis CL(16:0/16:1(9Z)/18:1(11Z)/18:1(9Z)) (SMP0077276); Cardiolipin Biosynthesis CL(16:0/16:1(9Z)/18:1(9Z)/16:0) (SMP0077277); Cardiolipin Biosynthesis CL(16:0/16:1(9Z)/18:1(9Z)/16:1(9Z)) (SMP0077278); Cardiolipin Biosynthesis CL(16:0/16:1(9Z)/18:1(9Z)/18:1(11Z)) (SMP0077279); Cardiolipin Biosynthesis CL(16:0/16:1(9Z)/18:1(9Z)/18:1(9Z)) (SMP0077280); Cardiolipin Biosynthesis CL(16:0/16:1(9Z)/18:2(9Z,12Z)/16:0) (SMP0077281); Cardiolipin Biosynthesis CL(16:0/16:1(9Z)/18:2(9Z,12Z)/16:1(9Z)) (SMP0077282); Cardiolipin Biosynthesis CL(16:0/16:1(9Z)/18:2(9Z,12Z)/18:2(9Z,12Z)) (SMP0077283); Cardiolipin Biosynthesis CL(16:0/16:1(9Z)/20:4(5Z,8Z,11Z,14Z)/16:0) (SMP0077284); Cardiolipin Biosynthesis CL(16:0/16:1(9Z)/20:4(5Z,8Z,11Z,14Z)/16:1(9Z)) (SMP0077285); Cardiolipin Biosynthesis CL(16:0/16:1(9Z)/20:4(5Z,8Z,11Z,14Z)/20:4(5Z,8Z,11Z,14Z)) (SMP0077286); Cardiolipin Biosynthesis CL(16:0/16:1(9Z)/22:5(4Z,7Z,10Z,13Z,16Z)/16:0) (SMP0077287); Cardiolipin Biosynthesis CL(16:0/16:1(9Z)/22:5(4Z,7Z,10Z,13Z,16Z)/16:1(9Z)) (SMP0077288); Cardiolipin Biosynthesis CL(16:0/16:1(9Z)/22:5(4Z,7Z,10Z,13Z,16Z)/22:5(4Z,7Z,10Z,13Z,16Z)) (SMP0077289); Cardiolipin Biosynthesis CL(16:0/16:1(9Z)/22:5(4Z,7Z,10Z,13Z,16Z)/22:5(7Z,10Z,13Z,16Z,19Z)) (SMP0077290); Cardiolipin Biosynthesis CL(16:0/16:1(9Z)/22:5(7Z,10Z,13Z,16Z,19Z)/16:0) (SMP0077291); Cardiolipin Biosynthesis CL(16:0/16:1(9Z)/22:5(7Z,10Z,13Z,16Z,19Z)/16:1(9Z)) (SMP0077292); Cardiolipin Biosynthesis CL(16:0/16:1(9Z)/22:5(7Z,10Z,13Z,16Z,19Z)/22:5(4Z,7Z,10Z,13Z,16Z)) (SMP0077293); Cardiolipin Biosynthesis CL(16:0/16:1(9Z)/22:5(7Z,10Z,13Z,16Z,19Z)/22:5(7Z,10Z,13Z,16Z,19Z)) (SMP0077294); Cardiolipin Biosynthesis CL(16:0/16:1(9Z)/22:6(4Z,7Z,10Z,13Z,16Z,19Z)/16:0) (SMP0077295); Cardiolipin Biosynthesis CL(16:0/16:1(9Z)/22:6(4Z,7Z,10Z,13Z,16Z,19Z)/16:1(9Z)) (SMP0077296); Cardiolipin Biosynthesis CL(16:0/16:1(9Z)/22:6(4Z,7Z,10Z,13Z,16Z,19Z)/22:6(4Z,7Z,10Z,13Z,16Z,19Z)) (SMP0077297); Cardiolipin Biosynthesis CL(16:0/18:0/16:0/16:1(9Z)) (SMP0077298); Cardiolipin Biosynthesis CL(16:0/18:0/16:0/18:0) (SMP0077299); Cardiolipin Biosynthesis CL(16:0/18:0/16:0/18:1(11Z)) (SMP0077300); Cardiolipin Biosynthesis CL(16:0/18:0/16:0/18:1(9Z)) (SMP0077301); Cardiolipin Biosynthesis CL(16:0/18:0/16:0/18:2(9Z,12Z)) (SMP0077302); Cardiolipin Biosynthesis CL(16:0/18:0/16:0/20:4(5Z,8Z,11Z,14Z)) (SMP0077303); Cardiolipin Biosynthesis CL(16:0/18:0/16:0/22:5(4Z,7Z,10Z,13Z,16Z)) (SMP0077304); Cardiolipin Biosynthesis CL(16:0/18:0/16:0/22:5(7Z,10Z,13Z,16Z,19Z)) (SMP0077305); Cardiolipin Biosynthesis CL(16:0/18:0/16:0/22:6(4Z,7Z,10Z,13Z,16Z,19Z)) (SMP0077306); Cardiolipin Biosynthesis CL(16:0/18:0/16:1(9Z)/16:0) (SMP0077307); Cardiolipin Biosynthesis CL(16:0/18:0/16:1(9Z)/16:1(9Z)) (SMP0077308); Cardiolipin Biosynthesis CL(16:0/18:0/16:1(9Z)/18:0) (SMP0077309); Cardiolipin Biosynthesis CL(16:0/18:0/18:0/16:0) (SMP0077310); Cardiolipin Biosynthesis CL(16:0/18:0/18:0/16:1(9Z)) (SMP0077311); Cardiolipin Biosynthesis CL(16:0/18:0/18:0/18:0) (SMP0077312); Cardiolipin Biosynthesis CL(16:0/18:0/18:0/18:1(11Z)) (SMP0077313); Cardiolipin Biosynthesis CL(16:0/18:0/18:0/18:1(9Z)) (SMP0077314); Cardiolipin Biosynthesis CL(16:0/18:0/18:0/18:2(9Z,12Z)) (SMP0077315); Cardiolipin Biosynthesis CL(16:0/18:0/18:0/20:4(5Z,8Z,11Z,14Z)) (SMP0077316); Cardiolipin Biosynthesis CL(16:0/18:0/18:0/22:5(4Z,7Z,10Z,13Z,16Z)) (SMP0077317); Cardiolipin Biosynthesis CL(16:0/18:0/18:0/22:5(7Z,10Z,13Z,16Z,19Z)) (SMP0077318); Cardiolipin Biosynthesis CL(16:0/18:0/18:0/22:6(4Z,7Z,10Z,13Z,16Z,19Z)) (SMP0077319); Cardiolipin Biosynthesis CL(16:0/18:0/18:1(11Z)/16:0) (SMP0077320); Cardiolipin Biosynthesis CL(16:0/18:0/18:1(11Z)/18:0) (SMP0077321); Cardiolipin Biosynthesis CL(16:0/18:0/18:1(11Z)/18:1(11Z)) (SMP0077322); Cardiolipin Biosynthesis CL(16:0/18:0/18:1(11Z)/18:1(9Z)) (SMP0077323); Cardiolipin Biosynthesis CL(16:0/18:0/18:1(9Z)/16:0) (SMP0077324); Cardiolipin Biosynthesis CL(16:0/18:0/18:1(9Z)/18:0) (SMP0077325); Cardiolipin Biosynthesis CL(16:0/18:0/18:1(9Z)/18:1(11Z)) (SMP0077326); Cardiolipin Biosynthesis CL(16:0/18:0/18:1(9Z)/18:1(9Z)) (SMP0077327); Cardiolipin Biosynthesis CL(16:0/18:0/18:2(9Z,12Z)/16:0) (SMP0077328); Cardiolipin Biosynthesis CL(16:0/18:0/18:2(9Z,12Z)/18:0) (SMP0077329); Cardiolipin Biosynthesis CL(16:0/18:0/18:2(9Z,12Z)/18:2(9Z,12Z)) (SMP0077330); Cardiolipin Biosynthesis CL(16:0/18:0/20:4(5Z,8Z,11Z,14Z)/16:0) (SMP0077331); Cardiolipin Biosynthesis CL(16:0/18:0/20:4(5Z,8Z,11Z,14Z)/18:0) (SMP0077332); Cardiolipin Biosynthesis CL(16:0/18:0/20:4(5Z,8Z,11Z,14Z)/20:4(5Z,8Z,11Z,14Z)) (SMP0077333); Cardiolipin Biosynthesis CL(16:0/18:0/22:5(4Z,7Z,10Z,13Z,16Z)/16:0) (SMP0077334); Cardiolipin Biosynthesis CL(16:0/18:0/22:5(4Z,7Z,10Z,13Z,16Z)/18:0) (SMP0077335); Cardiolipin Biosynthesis CL(16:0/18:0/22:5(4Z,7Z,10Z,13Z,16Z)/22:5(4Z,7Z,10Z,13Z,16Z)) (SMP0077336); Cardiolipin Biosynthesis CL(16:0/18:0/22:5(4Z,7Z,10Z,13Z,16Z)/22:5(7Z,10Z,13Z,16Z,19Z)) (SMP0077337); Cardiolipin Biosynthesis CL(16:0/18:0/22:5(7Z,10Z,13Z,16Z,19Z)/16:0) (SMP0077338); Cardiolipin Biosynthesis CL(16:0/18:0/22:5(7Z,10Z,13Z,16Z,19Z)/18:0) (SMP0077339); Cardiolipin Biosynthesis CL(16:0/18:0/22:5(7Z,10Z,13Z,16Z,19Z)/22:5(4Z,7Z,10Z,13Z,16Z)) (SMP0077340); Cardiolipin Biosynthesis CL(16:0/18:0/22:5(7Z,10Z,13Z,16Z,19Z)/22:5(7Z,10Z,13Z,16Z,19Z)) (SMP0077341); Cardiolipin Biosynthesis CL(16:0/18:0/22:6(4Z,7Z,10Z,13Z,16Z,19Z)/16:0) (SMP0077342); Cardiolipin Biosynthesis CL(16:0/18:0/22:6(4Z,7Z,10Z,13Z,16Z,19Z)/18:0) (SMP0077343); Cardiolipin Biosynthesis CL(16:0/18:0/22:6(4Z,7Z,10Z,13Z,16Z,19Z)/22:6(4Z,7Z,10Z,13Z,16Z,19Z)) (SMP0077344); Cardiolipin Biosynthesis CL(16:0/18:1(11Z)/16:0/18:1(11Z)) (SMP0077345); Cardiolipin Biosynthesis CL(16:0/18:1(11Z)/16:0/18:1(9Z)) (SMP0077346); Cardiolipin Biosynthesis CL(16:0/18:1(11Z)/16:0/18:2(9Z,12Z)) (SMP0077347); Cardiolipin Biosynthesis CL(16:0/18:1(11Z)/16:0/20:4(5Z,8Z,11Z,14Z)) (SMP0077348); Cardiolipin Biosynthesis CL(16:0/18:1(11Z)/16:0/22:5(4Z,7Z,10Z,13Z,16Z)) (SMP0077349); Cardiolipin Biosynthesis CL(16:0/18:1(11Z)/16:0/22:5(7Z,10Z,13Z,16Z,19Z)) (SMP0077350); Cardiolipin Biosynthesis CL(16:0/18:1(11Z)/16:0/22:6(4Z,7Z,10Z,13Z,16Z,19Z)) (SMP0077351); Cardiolipin Biosynthesis CL(16:0/18:1(11Z)/16:1(9Z)/16:0) (SMP0077352); Cardiolipin Biosynthesis CL(16:0/18:1(11Z)/16:1(9Z)/16:1(9Z)) (SMP0077353); Cardiolipin Biosynthesis CL(16:0/18:1(11Z)/16:1(9Z)/18:1(11Z)) (SMP0077354); Cardiolipin Biosynthesis CL(16:0/18:1(11Z)/16:1(9Z)/18:1(9Z)) (SMP0077355); Cardiolipin Biosynthesis CL(16:0/18:1(11Z)/18:0/16:0) (SMP0077356); Cardiolipin Biosynthesis CL(16:0/18:1(11Z)/18:0/18:0) (SMP0077357); Cardiolipin Biosynthesis CL(16:0/18:1(11Z)/18:0/18:1(11Z)) (SMP0077358); Cardiolipin Biosynthesis CL(16:0/18:1(11Z)/18:0/18:1(9Z)) (SMP0077359); Cardiolipin Biosynthesis CL(16:0/18:1(11Z)/18:1(11Z)/16:0) (SMP0077360); Cardiolipin Biosynthesis CL(16:0/18:1(11Z)/18:1(11Z)/16:1(9Z)) (SMP0077361); Cardiolipin Biosynthesis CL(16:0/18:1(11Z)/18:1(11Z)/18:0) (SMP0077362); Cardiolipin Biosynthesis CL(16:0/18:1(11Z)/18:1(11Z)/18:1(11Z)) (SMP0077363); Cardiolipin Biosynthesis CL(16:0/18:1(11Z)/18:1(11Z)/18:1(9Z)) (SMP0077364); Cardiolipin Biosynthesis CL(16:0/18:1(11Z)/18:1(11Z)/18:2(9Z,12Z)) (SMP0077365); Cardiolipin Biosynthesis CL(16:0/18:1(11Z)/18:1(11Z)/20:4(5Z,8Z,11Z,14Z)) (SMP0077366); Cardiolipin Biosynthesis CL(16:0/18:1(11Z)/18:1(11Z)/22:5(4Z,7Z,10Z,13Z,16Z)) (SMP0077367); Cardiolipin Biosynthesis CL(16:0/18:1(11Z)/18:1(11Z)/22:5(7Z,10Z,13Z,16Z,19Z)) (SMP0077368); Cardiolipin Biosynthesis CL(16:0/18:1(11Z)/18:1(11Z)/22:6(4Z,7Z,10Z,13Z,16Z,19Z)) (SMP0077369); Cardiolipin Biosynthesis CL(16:0/18:1(11Z)/18:1(9Z)/16:0) (SMP0077370); Cardiolipin Biosynthesis CL(16:0/18:1(11Z)/18:1(9Z)/16:1(9Z)) (SMP0077371); Cardiolipin Biosynthesis CL(16:0/18:1(11Z)/18:1(9Z)/18:0) (SMP0077372); Cardiolipin Biosynthesis CL(16:0/18:1(11Z)/18:1(9Z)/18:1(11Z)) (SMP0077373); Cardiolipin Biosynthesis CL(16:0/18:1(11Z)/18:1(9Z)/18:1(9Z)) (SMP0077374); Cardiolipin Biosynthesis CL(16:0/18:1(11Z)/18:1(9Z)/18:2(9Z,12Z)) (SMP0077375); Cardiolipin Biosynthesis CL(16:0/18:1(11Z)/18:1(9Z)/20:4(5Z,8Z,11Z,14Z)) (SMP0077376); Cardiolipin Biosynthesis CL(16:0/18:1(11Z)/18:1(9Z)/22:5(4Z,7Z,10Z,13Z,16Z)) (SMP0077377); Cardiolipin Biosynthesis CL(16:0/18:1(11Z)/18:1(9Z)/22:5(7Z,10Z,13Z,16Z,19Z)) (SMP0077378); Cardiolipin Biosynthesis CL(16:0/18:1(11Z)/18:1(9Z)/22:6(4Z,7Z,10Z,13Z,16Z,19Z)) (SMP0077379); Cardiolipin Biosynthesis CL(16:0/18:1(11Z)/18:2(9Z,12Z)/16:0) (SMP0077380); Cardiolipin Biosynthesis CL(16:0/18:1(11Z)/18:2(9Z,12Z)/18:1(11Z)) (SMP0077381); Cardiolipin Biosynthesis CL(16:0/18:1(11Z)/18:2(9Z,12Z)/18:1(9Z)) (SMP0077382); Cardiolipin Biosynthesis CL(16:0/18:1(11Z)/18:2(9Z,12Z)/18:2(9Z,12Z)) (SMP0077383); Cardiolipin Biosynthesis CL(16:0/18:1(11Z)/20:4(5Z,8Z,11Z,14Z)/16:0) (SMP0077384); Cardiolipin Biosynthesis CL(16:0/18:1(11Z)/20:4(5Z,8Z,11Z,14Z)/18:1(11Z)) (SMP0077385); Cardiolipin Biosynthesis CL(16:0/18:1(11Z)/20:4(5Z,8Z,11Z,14Z)/18:1(9Z)) (SMP0077386); Cardiolipin Biosynthesis CL(16:0/18:1(11Z)/20:4(5Z,8Z,11Z,14Z)/20:4(5Z,8Z,11Z,14Z)) (SMP0077387); Cardiolipin Biosynthesis CL(16:0/18:1(11Z)/22:5(4Z,7Z,10Z,13Z,16Z)/16:0) (SMP0077388); Cardiolipin Biosynthesis CL(16:0/18:1(11Z)/22:5(4Z,7Z,10Z,13Z,16Z)/18:1(11Z)) (SMP0077389); Cardiolipin Biosynthesis CL(16:0/18:1(11Z)/22:5(4Z,7Z,10Z,13Z,16Z)/18:1(9Z)) (SMP0077390)